SPSB1: pathway-derived functional interactions
Reactome functional interaction network. Organism: Homo sapiens.

- SPSB1 acts on [catalysis, same complex, shared input] UBE2A.
- SPSB1 acts on and is acted on by [catalysis, same complex, shared input] RPS27A, UBA52, UBB, UBC.
- SPSB1 acts on and is acted on by [catalysis, shared input] BTRC, CCNF, CUL1, DTX3L, FBXL12, FBXL13, FBXL14, FBXL15, FBXL16, FBXL18, FBXL19, FBXL20, FBXL21P, FBXL22, FBXL3, FBXL4, FBXL5, FBXL7, FBXL8, FBXO10, FBXO11, FBXO15, FBXO17, FBXO2, FBXO21, FBXO22, FBXO27, FBXO30, FBXO31, FBXO32, FBXO4, FBXO40, FBXO41, FBXO44, FBXO6, FBXO7, FBXO9, FBXW10, FBXW11, FBXW12, FBXW2, FBXW4, FBXW5, FBXW7, FBXW8, FBXW9, HECTD2, HERC5, HERC6, HUWE1, LMO7, LONRF1, MIB2, MYLIP, NEDD4L, RBBP6, RBCK1, RBX1, RLIM, RNF114, RNF115, RNF144B, RNF19A, RNF19B, RNF213, RNF217, SIAH1, SIAH2, SKP1, SKP2, SMURF2, TRIM21, TRIM36, TRIM69, TRIP12, UBR2, UNKL, WSB1, ZNRF1, ZNRF2.
- SPSB1 is acted on by [catalysis] COPS2, COPS3, COPS4, COPS5, COPS6, COPS7A, COPS7B, COPS8, GPS1.
- SPSB1 is functionally linked, without direction, to [same complex, shared input] CAND1, CCDC22, COMMD1, DCUN1D1, NEDD8, UBE2F.
- SPSB1 is functionally linked, without direction, to [same complex] CUL5, ELOB, ELOC, RNF7.